RNA and Disease
RNA and Disease. Thomas A. Cooper, et al. Cell. ;136(4):777-793. PMC2866189, F1

Overview of the dynamic interactions of the major RNPs involved in pre-mRNA processing, mRNA biogenesis and regulation of gene expression. The nascent transcript (pre-mRNA), capped with a 7-methyl guanosine (m7G) cap, is bound by hnRNP proteins and SR (serine-arginine-rich domain-containing) proteins. Small nuclear ribonucleoprotein particles (snRNPs) bind to the splice sites at the 5′ and 3′ ends of introns. The spliced introns are excised as lariats, which are then debranched and degraded. The exon junction complex (EJC) assembles on spliced mRNA ~20 nucleotides upstream of joined exons, followed by the export of the mRNA to the cytoplasm. MicroRNAs (miRNAs) in the form of ribonucleoprotein complexes (miRNPs) bind to target mRNAs to regulate translation and mRNA stability. The poly(A)-binding protein (PABP) binds to the poly(A) tail of cytoplasmic mRNAs. The SR domains are indicated with a star. cEJC indicates the remaining stable EJC on mRNA in the cytoplasm, which is removed by translating ribosomes.
